Organism: Homo sapiens

Subunits
Gem-associated protein 6 (GEMIN6, UniProt Q8WXD5). The SMN complex plays a catalyst role in the assembly of small nuclear ribonucleoproteins (snRNPs), the building blocks of the spliceosome. Thereby, plays an important role in the splicing of cellular pre-mRNAs. Most spliceosomal snRNPs contain a common set of Sm proteins SNRPB, SNRPD1, SNRPD2, SNRPD3, SNRPE, SNRPF and SNRPG that assemble in a heptameric protein ring on the Sm site of the small nuclear RNA to form the core snRNP. In the cytosol, the Sm proteins SNRPD1, SNRPD2, SNRPE, SNRPF and SNRPG are trapped in an inactive 6S pICln-Sm complex by the chaperone CLNS1A that controls the assembly of the core snRNP. Dissociation by the SMN complex of CLNS1A from the trapped Sm proteins and their transfer to an SMN-Sm complex triggers the assembly of core snRNPs and their transport to the nucleus.
Gem-associated protein 7 (GEMIN7, UniProt Q9H840). The SMN complex plays a catalyst role in the assembly of small nuclear ribonucleoproteins (snRNPs), the building blocks of the spliceosome. Thereby, plays an important role in the splicing of cellular pre-mRNAs. Most spliceosomal snRNPs contain a common set of Sm proteins SNRPB, SNRPD1, SNRPD2, SNRPD3, SNRPE, SNRPF and SNRPG that assemble in a heptameric protein ring on the Sm site of the small nuclear RNA to form the core snRNP. In the cytosol, the Sm proteins SNRPD1, SNRPD2, SNRPE, SNRPF and SNRPG are trapped in an inactive 6S pICln-Sm complex by the chaperone CLNS1A that controls the assembly of the core snRNP. Dissociation by the SMN complex of CLNS1A from the trapped Sm proteins and their transfer to an SMN-Sm complex triggers the assembly of core snRNPs and their transport to the nucleus.
Serine-threonine kinase receptor-associated protein (STRAP, UniProt Q9Y3F4). The SMN complex plays a catalyst role in the assembly of small nuclear ribonucleoproteins (snRNPs), the building blocks of the spliceosome. Thereby, plays an important role in the splicing of cellular pre-mRNAs. Most spliceosomal snRNPs contain a common set of Sm proteins SNRPB, SNRPD1, SNRPD2, SNRPD3, SNRPE, SNRPF and SNRPG that assemble in a heptameric protein ring on the Sm site of the small nuclear RNA to form the core snRNP. In the cytosol, the Sm proteins SNRPD1, SNRPD2, SNRPE, SNRPF and SNRPG are trapped in an inactive 6S pICln-Sm complex by the chaperone CLNS1A that controls the assembly of the core snRNP. Dissociation by the SMN complex of CLNS1A from the trapped Sm proteins and their transfer to an SMN-Sm complex triggers the assembly of core snRNPs and their transport to the nucleus. STRAP plays a role in the cellular distribution of the SMN complex. Negatively regulates TGF-beta signaling but positively regulates the PDPK1 kinase activity by enhancing its autophosphorylation and by significantly reducing the association of PDPK1 with 14-3-3 protein.

Enzyme or complex: SMN complex (GEMIN6,7, UNRIP), SMN-independent intermediate